Glycine biosynthesis in Bacteroides fragilis (strain YCH46)

Class: Amino-acid biosynthesis

Sub-pathway: glycine from L-serine
Step 1 of 1: Serine hydroxymethyltransferase, gene glyA (BF2204), UniProt Q64U78, EC 2.1.2.1
  (6R)-5,10-methylene-5,6,7,8-tetrahydrofolate + glycine + H2O = (6S)-5,6,7,8-tetrahydrofolate + L-serine [RHEA:15481]
  Cofactors: pyridoxal 5'-phosphate
  Location: Cytoplasm
  Function: Catalyzes the reversible interconversion of serine and glycine with tetrahydrofolate (THF) serving as the one-carbon carrier. This reaction serves as the major source of one-carbon groups required for the biosynthesis of purines, thymidylate, methionine, and other important biomolecules. Also exhibits THF-independent aldolase activity toward beta-hydroxyamino acids, producing glycine and aldehydes, via a retro-aldol mechanism.
  Evidence for the pathway: by sequence model
